EC 2.7.1.105: 6-phosphofructo-2-kinase (BRENDA) (part 1 of 11)
Reaction: ATP + beta-D-fructose 6-phosphate = ADP + beta-D-fructose 2,6-bisphosphate
Class: Transferases > Transferring phosphorus-containing groups > Phosphotransferases with an alcohol group as acceptor
Synonyms: 6-phosphofructo 2-kinase/fructose 2,6-bisphosphatase-2, 6-phosphofructo-2-kinase, 6-phosphofructo-2-kinase/2,6-bisphosphatase 3, 6-phosphofructo-2-kinase/fructose 2,6-bisphosphatase, 6-phosphofructo-2-kinase/fructose-2, 6-bisphosphatase, 6-phosphofructo-2-kinase/fructose-2,6-bisphosphatase, 6-phosphofructo-2-kinase/fructose-2,6-bisphosphatase 4, 6-phosphofructo-2-kinase/fructose-2,6-bisphosphatase-3, 6-phosphofructo-2-kinase/fructose-2,6-bisphosphatase:glucokinase complex, 6-phosphofructose 2-kinase, 6PF2K/Fru-2,6-P2ase, ATP:D-fructose-6-phosphate 2-phosphotransferase, fructose 6-phosphate 2-kinase, inducible 6-phosphofructo-2-kinase, iPFK2, kinase, 6-phosphofructo-2-(phosphorylating), OsF2KP1, OsF2KP2, Pfk-2, PFK-2/FBPase, PFK-2/FBPase-2, PFK2, PFK2/FBPase2, PFKFB, PFKFB-3, PFKFB1, PFKFB2, PFKFB3, PFKFB4, phosphofructokinase 2, phosphofructokinase-2, phosphofructokinase-2/fructose bisphosphatase-2, T-PFK2, tPFK-2, uPFK-2
KEGG pathways: Biosynthesis of secondary metabolites; Fructose and mannose metabolism; Glycolysis / Gluconeogenesis; Methane metabolism; Microbial metabolism in diverse environments; Pentose phosphate pathway
MetaCyc pathways: 1,3-propanediol biosynthesis (engineered); formaldehyde assimilation II (assimilatory RuMP Cycle); fructose 2,6-bisphosphate biosynthesis; glycolysis I (from glucose 6-phosphate); glycolysis II (from fructose 6-phosphate); glycolysis III (from glucose); glycolysis IV
BRENDA pathways: glycolysis

Protein:
- Spinacia oleracea, Saccharomyces cerevisiae, Rattus norvegicus, Bos taurus, Canis lupus familiaris, Columba sp., Gallus gallus, Homo sapiens, Mytilus galloprovincialis, Aspergillus niger, Escherichia coli, Mus musculus, Sparus aurata, Podospora anserina [Walker 1987a, Kretschmer 1987, Loiseau 1987, El-Maghrabi 1986, Van Schaftingen 1986, Sakurai 1996, Sakata 1991, Sakakibara 1997a, Sakakibara 1997b, Van Schaftingen 1981a, El-Maghrabi 1981, El-Maghrabi 1982, Kretschmer 1984, Sakakibara 1984, Pilkis 1984, Kitajima 1984, Laloux 1985, Sakakibara 1985, Kountz 1986, Lively 1988, Van Schaftingen 1981b, Kitamura 1989, Pilkis 1985, Rider 1985, Sakata 1990]
- further papers [Kountz 1985, Rider 1992, Kitamura 1988, Ventura 1992, Lange 1993, Rider 1987a, Li 1993, Rider 1989, Bedri 1989, Vásquez-Illanes 1991, Larondelle 1986, Walker 1987b, Harmsen 1992, Yamashoji 1984, Aragón 1987, Rider 1987b, Kurland 2000, Hasemann 1996, Watanabe 1996, Mizuguchi 1997, Tominaga 1997, Sakakibara 1999, Harada 1997, Zhu 2001, Bruni 1999]
- further papers [Bertrand 1999, Goldstein 2002, Guixe 2000, Baez 2003, Caniuguir 2005, Cabrera 2006, Parducci 2006, Baez 2007, Mouton 2007, Chesney 2006, Meton 2006, Kim 2007, Smith 2007, Telang 2006, Baez 2008, Cabrera 2008, Baez 2009, Mehrotra 2013, Sellem 2019]
- Jerusalem artichoke; Helianthus tuberosus [Larondelle 1986]
- Sprague-Dawley rat; Rattus norvegicus [Gomez 2009]
- Zucker fa/fa rats; Rattus norvegicus [Payne 2007]
- baker's yeast, haploid strain X2180; Saccharomyces cerevisiae [Francois 1988]
- bifunctional 6-phosphofructo-2-kinase/fructose-2,6-bisphosphatase; Rattus norvegicus [Langer 2010, Baltrusch 2012]
- castor bean; Ricinus communis [Larondelle 1986]
- crayfish; Faxonius limosus [Chesney 1999]
- cv. Columbia; Arabidopsis sp. [Lee 2006]
- foetal and adult; Rattus norvegicus [Martín-Sanz 1992]
- frog; Pelophylax lessonae [Pyko 1993]
- human enzyme is 95% identical with rat or bovine enzyme; Homo sapiens [Lange 1993]
- male Wistar rats; Rattus norvegicus [Payne 2005]
- marine mussle; Mytilus galloprovincialis [Vásquez-Illanes 1992]
- teleost fish; Sparus aurata [García de Frutos 1994, Garcia de Frutos 1995]
- F2KP1 (O81398) (potato plant, enzyme of Solanum tuberosum is 83% identical with enzyme of Zea mays and 72% identical with enzyme of Pinus taeda); Solanum tuberosum [Draborg 1999]
- FKFBP (Q9MB58); Arabidopsis thaliana [Villadsen 2001]
- O64983; Spinacia oleracea [Markham 2002]
- Pfkfb1 (P07953) (bifunctional 6-phosphofructo-2-kinase/fructose 2,6-bisphosphatase); Rattus norvegicus [Langer 2012]
- Pfkfb1 (P07953) (gene Pfkfb1); Rattus norvegicus, Rattus norvegicus Wistar [Cullen 2014]
- PFKFB1 (P16118); Homo sapiens [Lee 2003]
- PFKFB1 (P16118) (recombinant); Homo sapiens [Kim 2006]
- pfkfb1.S (Q5U4Z6), pfkfb4.S (Q6NRY0) (gene/isozyme PFKFB2; gene/isozyme PFKFB3; pfkfb1.S (Q5U4Z6): gene/isozyme Pfkfb1; pfkfb4.S (Q6NRY0): gene/isozyme Pfkfb4); Xenopus laevis [Pegoraro 2013]
- PFKFB2 (O60825); Homo sapiens [Langer 2019, Yang 2019]
- PFKFB2 (O60825) (gene/isozyme PFKFB2); Homo sapiens [Novellasdemunt 2013]
- PFKFB2 (O60825) (isoform PFKFB2, bifunctional 6-phosphofructo-2-kinase/fructose-2,6-bisphosphatase, EC 2.7.1.105 and EC 3.1.3.46, respectively); Homo sapiens [Crochet 2017]
- PFKFB2 (O60825), PFKFB1 (P16118), PFKFB3 (Q16875), PFKFB4 (Q16877); Homo sapiens [Kessler 2008]
- PFKFB2 (O60825), PFKFB1 (P16118), PFKFB3 (Q16875), PFKFB4 (Q16877) (PFKFB2 (O60825): gene/isozyme PFKFB2; PFKFB1 (P16118): gene/isozyme Pfkfb1; PFKFB3 (Q16875): gene/isozyme PFKFB3; PFKFB4 (Q16877): gene/isozyme Pfkfb1); Homo sapiens [Minchenko 2013]
- PFKFB2 (O60825), PFKFB1 (P16118), PFKFB3 (Q16875), PFKFB4 (Q16877) (PFKFB2 (O60825): isozyme PFKFB2; PFKFB1 (P16118): isozyme PFKFB1; PFKFB3 (Q16875): isozyme PFKFB3, variant I-PFK2 is inducible; PFKFB4 (Q16877): isozyme PFKFB4); Homo sapiens [Ros 2013]
- PFKFB2 (P26285) (isoform PFKFB2, bifunctional 6-phosphofructo-2-kinase/fructose-2,6-bisphosphatase, EC 2.7.1.105 and EC 3.1.3.46, respectively); Bos taurus [Crochet 2017]
- Pfkfb2 (P70265) (gene Pfkfb2); Mus musculus [Wang 2013]
- Pfkfb2 (P70265) (transgenic, kinase-active liver PKF-2, FVB background); Mus musculus [Wang 2008]
- Pfkfb2 (Q9JJH5) (gene/isozyme PFKFB2); Rattus norvegicus, Rattus norvegicus Sprague-Dawley [Novellasdemunt 2013]
- Pfkfb2 (Q9JJH5) (male, Wistar background, primary culture of hepatocytes); Rattus norvegicus [Mukhtar 2008]
- Pfkfb3 (A7UAK3) (splice variant); Rattus norvegicus [Mykhalchenko 2008]
- Pfkfb3 (A7UAK4), Pfkfb3 (A7UAK5), A7UAK6 (Pfkfb3 (A7UAK4): splice variant 1; Pfkfb3 (A7UAK5): splice variant 2; A7UAK6: splice variant 3); Mus musculus [Mykhalchenko 2008]
- Pfkfb3 (A7UAK5) (gene PFKFB3, isozyme iPFK2 is inducible); Mus musculus, Mus musculus C57/BL6J [Li 2013]
- PFKFB3 (Q16875); Homo sapiens [Chesney 1999, Clem 2008, Yalcin 2009, Emini Veseli 2020, Lypova 2019, Bao 2020]
- PFKFB3 (Q16875) (Pfkfb3 gene; overexpression of the Pfkfb3 gene in Mus musculus, generation of uPFK-2 transgenic line); Homo sapiens [Duran 2008]
- PFKFB3 (Q16875) (exon 15a and complete sequence; 10 splicing variants); Homo sapiens [Manes 2005]
- PFKFB3 (Q16875) (gene PFKFB3); Homo sapiens [Klarer 2014, Yalcin 2014]
- PFKFB3 (Q16875) (gene/isozyme PFKFB3); Homo sapiens [Brooke 2014, Clem 2013]
- PFKFB3 (Q16875) (isoform PFKFB3, bifunctional 6-phosphofructo-2-kinase/fructose-2,6-bisphosphatase, EC 2.7.1.105 and EC 3.1.3.46, respectively); Homo sapiens [Lea 2016, Yalcin 2017, Du 2015, Yan 2017]
- PFKFB3 (Q16875), PFKFB4 (Q16877); Homo sapiens [Yi 2019]
- Pfkfb3 (Q7TS91); Mus musculus [Li 2012]
- Pfkfb4 (P25114); Rattus norvegicus [Yuen 1999]
- PFKFB4 (Q16877) (bifunctional 6-phosphofructo-2-kinase/fructose-2,6-biphosphatase 4); Homo sapiens [Ros 2012]

References:
[Francois 1988] Francois, J.; Van Schaftingen, E.; Hers, H.G. Characterization of phosphofructokinase 2 and of enzymes involved in the degradation of fructose 2,6-bisphosphate in yeast (1988), Eur. J. Biochem., 171, 599-608.
[Walker 1987a] Walker, G.H.; Huber, S.C. ATP-dependent activation of a new form of spinach leaf 6-phosphofructo-2-kinase/fructose 2,6-bisphosphatase (1987), Arch. Biochem. Biophys., 258, 58-64.
[Kretschmer 1987] Kretschmer, M.; Schellenberger, W.; Otto, A.; Kessler, R.; Hofmann, E. Fructose-2,6-bisphosphatase and 6-phosphofructo-2-kinase are separable in yeast (1987), Biochem. J., 246, 755-759.
[Loiseau 1987] Loiseau, A.M.; Rider, M.H.; Hue, L. Purification and properties of 6-phosphofructo-2-kinase and fructose-2,6-bisphosphatase from rat hepatoma cells (1987), Biochem. Soc. Trans., 15, 384-385.
[El-Maghrabi 1986] El-Maghrabi, M.R.; Correia, J.J.; Heil, P.J.; Pate, T.M.; Cobb, C.E.; Pilkis, S.J. Tissue distribution, immunoreactivity, and physical properties of 6-phosphofructo-2-kinase/fructose-2,6-bisphosphatase (1986), Proc. Natl. Acad. Sci. USA, 83, 5005-5009.
[Van Schaftingen 1986] Van Schaftingen, E.; Hers, H.G. Purification and properties of phosphofructokinase 2/fructose 2,6-bisphosphatase from chicken liver and from pigeon muscle (1986), Eur. J. Biochem., 159, 359-365.
[Draborg 1999] Draborg, H.; Villadsen, D.; Nielsen, T.H. Cloning, characterization and expression of a bifunctional fructose-6-phosphate, 2-kinase/fructose-2,6-bisphosphatase from potato (1999), Plant Mol. Biol., 39, 709-720.
[Sakurai 1996] Sakurai, T.; Johnson, J.H.; Uyeda, K. Islet fructose 6-phosphate, 2-kinase: fructose 2,6-bisphosphatase: isozymic form, expression, and characterization (1996), Biochem. Biophys. Res. Commun., 218, 159-163.
[Sakata 1991] Sakata, J.; Uyeda, K. Characterization of two isozymic forms of heart fructose 6-phosphate, 2-kinase:fructose 2,6-bisphosphatase (1991), Biochem. Biophys. Res. Commun., 180, 470-474.
[Sakakibara 1997a] Sakakibara, R.; Uemura, M.; Hirata, T.; Okamura, N.; Kato, M. Human placental fructose-6-phosphate,2-kinase/fructose-2,6-bisphosphatase: its isozymic form, expression and characterization (1997), Biosci. Biotechnol. Biochem., 61, 1949-1952.
[Sakakibara 1997b] Sakakibara, R.; Kato, M.; Okamura, N.; Nakagawa, T.; Komada, Y.; Tominaga, N.; Shimojo, M.; Fukasawa, M. Characterization of a human placental fructose-6-phosphate,2-kinase fructose-2,6-bisphosphatase (1997), J. Biochem., 122, 122-128.
[Pyko 1993] Pyko, M.; Rider, M.H.; Hue, L.; Wegener, G. 6-Phosphofructo-2-kinase/fructose-2,6-bisphosphatase from frog skeletal muscle: purification, kinetics and immunological properties (1993), J. Comp. Physiol. B, 163, 89-98.
[Van Schaftingen 1981a] Van Schaftingen, E.; Hers, H.G. Phosphofructokinase 2: the enzyme that forms fructose 2,6-bisphosphate from fructose 6-phosphate and ATP (1981), Biochem. Biophys. Res. Commun., 101, 1078-1084.
[El-Maghrabi 1981] El-Maghrabi, M.R.; Claus, T.H.; Pilkis, J.; Pilkis, S.J. Partial purification of a rat liver enzyme that catalyzes the formation of fructose 2,6-bisphosphate (1981), Biochem. Biophys. Res. Commun., 101, 1071-1077.
[El-Maghrabi 1982] El-Maghrabi, M.R.; Fox, E.; Pilkis, J.; Pilkis, S.J. Cyclic AMP-dependent phosphorylation of rat liver 6-phosphofructo 2-kinase, fructose 2,6-bisphosphatase (1982), Biochem. Biophys. Res. Commun., 106, 794-802.
[Kretschmer 1984] Kretschmer, M.; Hofmann, E. Inhibition of rat liver phosphofructokinase-2 by phosphoenolpyruvate and ADP (1984), Biochem. Biophys. Res. Commun., 124, 793-796.
[Sakakibara 1984] Sakakibara, R.; Kitajima, S.; Uyeda, K. Differences in kinetic properties of phospho and dephospho forms of fructose-6-phosphate, 2-kinase and fructose 2,6-bisphosphatase (1984), J. Biol. Chem., 259, 41-46.
[Pilkis 1984] Pilkis, S.J.; Regen, D.M.; Stewart, H.B.; Pilkis, J.; Pate, T.M.; El-Maghrabi, M.R. Evidence for two catalytic sites on 6-phosphofructo-2-kinase/fructose 2,6-bisphosphatase. Dynamics of substrate exchange and phosphoryl enzyme formation (1984), J. Biol. Chem., 259, 949-958.
[Kitajima 1984] Kitajima, S.; Sakakibara, R.; Uyeda, K. Kinetic studies of fructose 6-phosphate,2-kinase and fructose 2,6-bisphosphatase (1984), J. Biol. Chem., 259, 6896-6903.
[Laloux 1985] Laloux, M.; Van Schaftingen, E.; Francois, J.; Hers, H.G. Phosphate dependency of phosphofructokinase 2 (1985), Eur. J. Biochem., 148, 155-159.
[Sakakibara 1985] Sakakibara, R.; Tanaka, T.; Uyeda, K.; Richards, E.G.; Thomas, H. Studies of the structure of fructose-6-phosphate 2-kinase:fructose-2,6-bisphosphatase (1985), Biochemistry, 24, 6818-6824.
[Kountz 1986] Kountz, P.D.; McCain, R.W.; El-Maghrabi, M.R.; Pilkis, S.J. Hepatic 6-phosphofructo-2-kinase/fructose-2,6-biphosphatase: phosphate dependence and effects of other oxyanions (1986), Arch. Biochem. Biophys., 251, 110-113.
[Lively 1988] Lively, M.O.; El-Maghrabi, M.R.; Pilkis, J.; D'Angelo, G.; Colosia, A.D.; Ciavola, J.A.; Fraser, B.A.; Pilkis, S.J. Complete amino acid sequence of rat liver 6-phosphofructo-2-kinase/fructose-2,6-bisphosphatase (1988), J. Biol. Chem., 263, 839-849.
[Martín-Sanz 1992] Martín-Sanz, P.; Cascales, M.; Boscá, L. Characterization of 6-phosphofructo-2-kinase from foetal-rat liver (1992), Biochem. J., 281, 457-463.
[Van Schaftingen 1981b] Van Schaftingen, E.; Davies, D.R.; Hers, H.G. Inactivation of phosphofructokinase 2 by cyclic AMP - dependent protein kinase (1981), Biochem. Biophys. Res. Commun., 103, 362-368.
[Kitamura 1989] Kitamura, K.; Uyeda, K.; Kangawa, K.; Matsuo, H. Purification and characterization of rat skeletal muscle fructose-6-phosphate,2-kinase:fructose-2,6-bisphosphatase (1989), J. Biol. Chem., 264, 9799-9806.
[Pilkis 1985] Pilkis, S.J.; Pilkis, J.; El-Maghrabi, M.R.; Claus, T.H. The sugar phosphate specificity of rat hepatic 6-phosphofructo-2-kinase/fructose-2,6-bisphosphatase (1985), J. Biol. Chem., 260, 7551-7556.
[Rider 1985] Rider, M.H.; Foret, D.; Hue, L. Comparison of purified bovine heart and rat liver 6-phosphofructo-2-kinase. Evidence for distinct isoenzymes (1985), Biochem. J., 231, 193-196.
[Sakata 1990] Sakata, J.; Uyeda, K. Bovine heart fructose-6-phosphate 2-kinase/fructose-2,6-bisphosphatase: complete amino acid sequence and localization of phosphorylation sites (1990), Proc. Natl. Acad. Sci. USA, 87, 4951-4955.
[Kountz 1985] Kountz, P.D.; El-Maghrabi, M.R.; Pilkis, S.J. Isolation and characterization of 6-phosphofructo-2-kinase/fructose-2,6-bisphosphatase from bovine liver (1985), Arch. Biochem. Biophys., 238, 531-543.
[Rider 1992] Rider, M.H.; Vandamme, J.; Lebeau, E.; Vertommen, D.; Vidal, H.; Rousseau, G.G.; Vanderkerkhove, J.; Hue, L. The two forms of bovine heart 6-phosphofructo-2-kinase/fructose-2,6-bisphosphatase result from alternative splicing (1992), Biochem. J., 285, 405-411.
[Kitamura 1988] Kitamura, K.; Uyeda, K. Purification and characterization of myocardial fructose-6-phosphate,2-kinase and fructose-2,6-bisphosphatase [published erratum appears in J Biol Chem 1989 Jan 25;264(3):1901] (1988), J. Biol. Chem., 263, 9027-9033.
[Ventura 1992] Ventura, F.; Rosa, J.L.; Ambrosio, S.; Pilkis, S.J.; Bartrons, R. Bovine brain 6-phosphofructo-2-kinase/fructose-2,6-bisphosphatase. Evidence for a neural-specific isozyme (1992), J. Biol. Chem., 267, 17939-17943.
[Lange 1993] Lange, A.J.; Li, L.; Vargas, A.M.; Pilkis, S.J. Expression of human liver 6-phosphofructo-2-kinase/fructose-2,6-bisphosphatase in Escherichia coli. Role of N-2 proline in degradation of the protein (1993), J. Biol. Chem., 268, 8078-8084.
[Rider 1987a] Rider, M.H. Regulation of fructose-2,6-bisphosphate synthesis and breakdown in heart and skeletal muscle (1987), Biochem. Soc. Trans., 15, 988-991.
[Li 1993] Li, L.; Lange, A.J.; Pilkis, S.J. Isolation of a cDNA for chicken liver 6-phosphofructo-2-kinase/fructose-2,6-bisphosphatase [published erratum appears in Biochem Biophys Res Commun 1999 Jun 16;259(3):711] (1993), Biochem. Biophys. Res. Commun., 190, 397-405.
[Rider 1989] Rider, M.H.; Hue, L. Inactivation of liver 6-phosphofructo-2-kinase/fructose-2,6-bisphosphatase by o-phthalaldehyde (1989), Biochem. J., 262, 97-102.
[García de Frutos 1994] García de Frutos, P.; Baanante, I.V. 6-Phosphofructo 2-kinase/fructose 2,6-bisphosphatase in liver of the teleost Sparus aurata (1994), Arch. Biochem. Biophys., 308, 461-468.
[Vásquez-Illanes 1992] Vásquez-Illanes, M.D.; Barcia, R.I.; Ibarguren, I.; Villamarin, J.; Ramos-Martinez, J.I. Regulation of fructose-2,6-bisphosphate content in mantle tissue of the sea mussel Mytilus galloprovincialis. I. purification and properties of 6-phosphofructo-2-kinase (1992), Mar. Biol., 112, 277-281.
[Bedri 1989] Bedri, A.; Kretschmer, M.; Schellenberger, W.; Hofmann, E. Kinetics of 6-phosphofructo-2-kinase from Saccharomyces cerevisiae: inhibition of the enzyme by ATP (1989), Biomed. Biochim. Acta, 48, 403-411.
[Vásquez-Illanes 1991] Vásquez-Illanes, M.D.; Ramos-Martinez, J.I. Phosphorylation-activated 6-phosphofructo-2-kinase from mantle tissue of marine mussels (1991), FEBS Lett., 295, 176-178.
[Larondelle 1986] Larondelle, Y.; Mertens, E.; Van Schaftingen, E.; Hers, H.G. Purification and properties of spinach leaf phosphofructokinase 2/fructose 2,6-bisphosphatase [published erratum appears in Eur J Biochem 1987 Feb 2;162(3):699] (1986), Eur. J. Biochem., 161, 351-357.
[Walker 1987b] Walker, G.H.; Huber, S.C. Spinach leaf 6-phosphofructo-2-kinase, isolation of a new enzyme form that undergoes ATP-dependent modification (1987), FEBS Lett., 213, 375-380.
[Harmsen 1992] Harmsen, H.J.M.; Kubicek-Pranz, E.M.; Röhr, M.; Visser, J.; Kubicek, C.P. Regulation of 6-phosphofructo-2-kinase from the citric-acid-accumulating fungus Aspergillus niger (1992), Appl. Microbiol. Biotechnol., 37, 784-788.
[Yamashoji 1984] Yamashoji, S.; Hess, B. Yeast 6-phosphpfructo-2-kinase (1984), FEBS Lett., 172, 51-54.
[Aragón 1987] Aragón, J.J.; Gómez, M.E.; Gancedo, C. Identification of two forms of 6-phosphofructo-2-kinase in yeast (1987), FEBS Lett., 226, 121-124.
[Rider 1987b] Rider, M.H.; Hue, L. Bifunctionality of muscle and heart 6-phosphofructo-2-kinase: skeletal muscle 6-phosphofructo-2-kinase catalyses fructose 2,6-bisphosphate hydrolysis whereas heart 6-phophofructo-2-kinase contains little fructose-2,6-bisphphophatase (1987), Biochem. Soc. Trans., 15, 379-380.
[Kurland 2000] Kurland, I.J.; Chapman, B.; El-Maghrabi, M.R. N- and C-termini modulate the effects of pH and phosphorylation on hepatic 6-phosphofructo-2-kinase/fructose-2,6-bisphosphatase (2000), Biochem. J., 347, 459-467.
[Hasemann 1996] Hasemann, C.A.; Istvan, E.S.; Uyeda, K.; Deisenhofer, J. The crystal structure of the bifunctional enzyme 6-phosphofructo-2-kinase/fructose-2,6-bisphosphatase reveals distinct domain homologies (1996), Structure, 4, 1017-1029.
[Watanabe 1996] Watanabe, F.; Jameson, D.M.; Uyeda, K. Enzymic and fluorescence studies of four single-tryptophan mutants of rat testis fructose 6-phosphate, 2-kinase:fructose 2,6-bisphosphatase (1996), Protein Sci., 5, 904-913.
[Mizuguchi 1997] Mizuguchi, H.; Cook, P.F.; Hasemann, C.A.; Uyeda, K. Chemical mechanism of the fructose-6-phosphate,2-kinase reaction from the pH dependence of kinetic parameters of site-directed mutants of active site basic residues (1997), Biochemistry, 36, 8775-8784.
[Tominaga 1997] Tominaga, N.; Tsujikawa, T.; Minami, Y.; Wu, R.F.; Watanabe, F.; Sakakibara, R.; Uyeda, K. Effect of replacement of the amino and the carboxyl termini of rat testis fructose 6-phosphate, 2-kinase:fructose 2,6-bisphosphatase with those of the liver and heart isozymes (1997), Arch. Biochem. Biophys., 347, 275-281.
[Yuen 1999] Yuen, M.H.; Wang, X.L.; Mizuguchi, H.; Uyeda, K.; Hasemann, C.A. A switch in the kinase domain of rat testis 6-phosphofructo-2-kinase/fructose-2,6-bisphosphatase (1999), Biochemistry, 38, 12333-12342.
[Lee 2003] Lee, Y.H.; Li, Y.; Uyeda, K.; Hasemann, C.A. Tissue-specific structure/function differentiation of the liver isoform of 6-phosphofructo-2-kinase/fructose-2,6-bisphosphatase (2003), J. Biol. Chem., 278, 523-530.
[Sakakibara 1999] Sakakibara, R.; Okudaira, T.; Fujiwara, K.; Kato, M.; Hirata, T.; Yamanaka, S.; Naito, M.; Fukasawa, M. Tissue distribution of placenta-type 6-phosphofructo-2-kinase/fructose-2,6-bisphosphatase (1999), Biochem. Biophys. Res. Commun., 257, 177-181.
[Harada 1997] Harada, Y.; Tominaga, N.; Watanabe, M.; Shimokawa, R.; Ishiguro, M.; Sakakibara, R. Inhibition of fructose-6-phosphate,2-kinase by N-bromoacetylethanolamine phosphate in vitro and in vivo (1997), J. Biochem., 121, 724-730.
[Villadsen 2001] Villadsen, D.; Nielsen, T.H. N-terminal truncation affects the kinetics and structure of fructose-6-phosphate 2-kinase/fructose-2,6-bisphosphatase from Arabidopsis thaliana (2001), Biochem. J., 359, 591-597.
[Zhu 2001] Zhu, Z.; Ling, S.; Yang, Q.H.; Li, L. Involvement of the chicken liver 6-phosphofructo-2-kinase/fructose-2,6-bisphosphatase sequence His444-Arg-Glu-Arg in modulation of the bisphosphatase activity by its kinase domain (2001), Biochem. J., 357, 513-520.
[Garcia de Frutos 1995] Garcia de Frutos, P.; Baanante, I.V. The muscle isoform of 6-phosphofructo 2-kinase/fructose 2,6-bisphosphatase of the teleost Sparus aurata: relationship with the liver isoform (1995), Arch. Biochem. Biophys., 321, 297-302.
[Bruni 1999] Bruni, P.; Vandoolaeghe, P.; Rousseau, G.G.; Hue, L.; Rider, M.H. Expression and regulation of 6-phosphofructo-2-kinase/fructose-2,6-bisphosphatase isozymes in white adipose tissue (1999), Eur. J. Biochem., 259, 756-761.
[Bertrand 1999] Bertrand, L.; Alessi, D.R.; Deprez, J.; Deak, M.; Viaene, E.; Rider, M.H.; Hue, L. Heart 6-phosphofructo-2-kinase activation by insulin results from Ser-466 and Ser-483 phosphorylation and requires 3-phosphoinositide-dependent kinase-1, but not protein kinase B (1999), J. Biol. Chem., 274, 30927-30933.
[Goldstein 2002] Goldstein, B.N.; Maevsky, A.A. Critical switch of the metabolic fluxes by phosphofructo-2-kinase:fructose-2,6-bisphosphatase. A kinetic model (2002), FEBS Lett., 532, 295-299.
[Markham 2002] Markham, J.E.; Kruger, N.J. Kinetic properties of bifunctional 6-phosphofructo-2-kinase/fructose-2,6-bisphosphatase from spinach leaves (2002), Eur. J. Biochem., 269, 1267-1277.
[Chesney 1999] Chesney, J.; Mitchell, R.; Benigni, F.; Bacher, M.; Spiegel, L.; Al-Abed, Y.; Han, J.H.; Metz, C.; Bucala, R. An inducible gene product for 6-phosphofructo-2-kinase with an AU-rich instability element: role in tumor cell glycolysis and the Warburg effect (1999), Proc. Natl. Acad. Sci. USA, 96, 3047-3052.
[Guixe 2000] Guixe, V. Chemical modification of SH groups of E. coli phosphofructokinase-2 induces subunit dissociation: monomers are inactive but preserve ligand binding properties (2000), Arch. Biochem. Biophys., 376, 313-319.
[Manes 2005] Manes, N.P.; El-Maghrabi, M.R. The kinase activity of human brain 6-phosphofructo-2-kinase/fructose-2,6-bisphosphatase is regulated via inhibition by phosphoenolpyruvate (2005), Arch. Biochem. Biophys., 438, 125-136.
[Baez 2003] Baez, M.; Rodriguez, P.H.; Babul, J.; Guixe, V. Structural and functional roles of Cys-238 and Cys-295 in Escherichia coli phosphofructokinase-2 (2003), Biochem. J., 376, 277-283.
[Payne 2005] Payne, V.A.; Arden, C.; Wu, C.; Lange, A.J.; Agius, L. Dual role of phosphofructokinase-2/fructose bisphosphatase-2 in regulating the compartmentation and expression of glucokinase in hepatocytes (2005), Diabetes, 54, 1949-1957.
[Caniuguir 2005] Caniuguir, A.; Cabrera, R.; Baez, M.; Vasquez, C.C.; Babul, J.; Guixe, V. Role of Cys-295 on subunit interactions and allosteric regulation of phosphofructokinase-2 from Escherichia coli (2005), FEBS Lett., 579, 2313-2318.
[Kim 2006] Kim, S.G.; Manes, N.P.; El-Maghrabi, M.R.; Lee, Y.H. Crystal structure of the hypoxia-inducible form of 6-phosphofructo-2-kinase/fructose-2,6-bisphosphatase (PFKFB3): a possible new target for cancer therapy (2006), J. Biol. Chem., 281, 2939-2944.
[Cabrera 2006] Cabrera, R.; Caniuguir, A; Ambrosio, A.L.B.; Guixe, V.; Garratt, R.C. Crystallization and preliminary crystallographic analysis of the tetrameric form of phosphofructokinase-2 from Escherichia coli, a member of the ribokinase family (2006), Acta Crystallogr. Sect. F, 62, 935-937.
[Payne 2007] Payne, V.A.; Arden, C.; Lange, A.J.; Agius, L. Contributions of glucokinase and phosphofructokinase-2/fructose bisphosphatase-2 to the elevated glycolysis in hepatocytes from Zucker fa/fa rats (2007), Am. J. Physiol. Regul. Integr. Comp. Physiol., 293, R618-R625.
[Parducci 2006] Parducci, R.E.; Cabrera, R.; Baez, M.; Guixe, V. Evidence for a catalytic Mg2+ ion and effect of phosphate on the activity of Escherichia coli phosphofructokinase-2: regulatory properties of a ribokinase (2006), Biochemistry, 45, 9291-9299.
[Baez 2007] Baez, M.; Cabrera, R.; Guixe´, V.; Babul, J. Unfolding pathway of the dimeric and tetrameric forms of phosphofructokinase-2 (2007), Biochemistry, 46, 6141-6148.
[Mouton 2007] Mouton, V.; Vertommen, D.; Bertrand, L.; Hue, L.; Rider, M.H. Evaluation of the role of protein kinase Czeta in insulin-induced heat 6-phosphofructo-2-kinase activation (2007), Cell. Signal., 19, 52-61.
[Chesney 2006] Chesney, J. 6-Phosphofructo-2-kinase/fructose-2,6-bisphosphatase and tumor cell glycolysis (2006), Curr. Opin. Clin. Nutr. Metab. Care, 9, 535-539.
[Meton 2006] Meton, I.; Egea, M.; Anemaet, I.G.; Fernandez, F.; Baanante, I.V. : Sterol regulatory element binding protein-1a transactivates 6-phosphofructo-2-kinase/fructose-2,6-bisphosphatase gene promoter (2006), Endocrinology, 147, 3446-3456.
[Kim 2007] Kim, S.G.; Cavalier, M.; El-Magrabi, M.R.; Lee, Y.M. A direct substratesubstrate interaction found in the kinase domain of the bifunctional enzyme, 6-phosphofructo-2-kinase/fructose-2,6-bisphosphatase (2007), J. Biol. Chem., 370, 14-26.
[Lee 2006] Lee, Y.H.; Lee, D.S.; Lim, J.M.; Yoon, J.M.; Bhoo, S.H.; Jeon, J.S.; Hahn, T.R. Carbon-partitioning in Arabidopsis is regulated by the fructose 6-phosphate, 2-kinase/fructose 2,6-bisphosphatase enzyme (2006), J. Plant Biol., 49, 70-79.
[Smith 2007] Smith, W.E.; Langer, S.; Wu, C.; Baltrusch, S.; Okar, D.A. Molecular coordination of hepatic glucose metabolism by the 6-phosphofructo-2-kinase/fructose-2,6-bisphosphatase:glucokinase complex (2007), Mol. Endocrinol., 21, 1478-1487.
[Telang 2006] Telang, S.; Yalcin, A.; Clem, A.L.; Bucala, R.; Lane, A.N.; Eaton, J.W.; Chesney, J. Ras transformation requires metabolic control by 6-phosphofructo-2-kinase (2006), Oncogene, 25, 7225-7234.
[Kessler 2008] Kessler, R.; Bleichert, F.; Warnke, J.P.; Eschrich, K. 6-Phosphofructo-2-kinase/fructose-2,6-bisphosphatase (PFKFB3) is up-regulated in high-grade astrocytomas (2008), J. Neurooncol., 86, 257-264.
[Mukhtar 2008] Mukhtar, M.H.; Payne, V.A.; Arden, C.; Harbottle, A.; Khan, S.; Lange, A.J.; Agius, L. Inhibition of glucokinase translocation by AMP-activated protein kinase is associated with phosphorylation of both GKRP and 6-phosphofructo-2-kinase/fructose-2,6-bisphosphatase (2008), Am. J. Physiol. Regul. Integr. Comp. Physiol., 294, R766-R774.
[Wang 2008] Wang, Q.; Donthi, R.V.; Wang, J.; Lange, A.J.; Watson, L.J.; Jones, S.P.; Epstein, P.N. Cardiac phosphatase-deficient 6-phosphofructo-2-kinase/fructose-2,6-bisphosphatase increases glycolysis, hypertrophy, and myocyte resistance to hypoxia (2008), Am. J. Physiol. Heart Circ. Physiol., 294, H2889-H2897.
[Duran 2008] Duran, J.; Navarro-Sabate, A.; Pujol, A.; Perales, J.C.; Manzano, A.; Obach, M.; Gomez, M.; Bartrons, R. Overexpression of ubiquitous 6-phosphofructo-2-kinase in the liver of transgenic mice results in weight gain (2008), Biochem. Biophys. Res. Commun., 365, 291-297.
[Baez 2008] Baez, M.; Merino, F.; Astorga, G.; Babul, J. Uncoupling the MgATP-induced inhibition and aggregation of Escherichia coli phosphofructokinase-2 by C-terminal mutations (2008), FEBS Lett., 582, 1907-1912.
[Cabrera 2008] Cabrera, R.; Ambrosio, A.L.; Garratt, R.C.; Guixe, V.; Babul, J. Crystallographic Structure of Phosphofructokinase-2 from Escherichia coli in Complex with Two ATP Molecules. Implications for Substrate Inhibition (2008), J. Mol. Biol., 383, 588-602.
[Clem 2008] Clem, B.; Telang, S.; Clem, A.; Yalcin, A.; Meier, J.; Simmons, A.; Rasku, M.A.; Arumugam, S.; Dean, W.L.; Eaton, J.; Lane, A.; Trent, J.O.; Chesney, J. Small-molecule inhibition of 6-phosphofructo-2-kinase activity suppresses glycolytic flux and tumor growth (2008), Mol. Cancer Ther., 7, 110-120.
[Mykhalchenko 2008] Mykhalchenko, V.G.; Minchenko, D.O.; Tsuchihara, K.; Moenner, M.; Komisarenko, S.V.; Bikfalvi, A.; Esumi, H.; Minchenko, O.H. Expression of mouse 6-phosphofructo-2-kinase/fructose-2,6-bisphosphatase-3 mRNA alternative splice variants in hypoxia (2008), Ukr. Biokhim. Zh., 80, 19-25.
[Gomez 2009] Gomez, M.; Navarro-Sabate, A.; Manzano, A.; Duran, J.; Obach, M.; Bartrons, R. Switches in 6-phosphofructo-2-kinase isoenzyme expression during rat sperm maturation (2009), Biochem. Biophys. Res. Commun., 387, 330-335.
[Baez 2009] Baez, M.; Babul, J. Reversible unfolding of dimeric phosphofructokinase-2 from Escherichia coli reveals a dominant role of inter-subunit contacts for stability (2009), FEBS Lett., 583, 2054-2060.
[Yalcin 2009] Yalcin, A.; Clem, B.F.; Simmons, A.; Lane, A.; Nelson, K.; Clem, A.L.; Brock, E.; Siow, D.; Wattenberg, B.; Telang, S.; Chesney, J. Nuclear targeting of 6-phosphofructo-2-kinase (PFKFB3) increases proliferation via cyclin-dependent kinases (2009), J. Biol. Chem., 284, 24223-24232.
[Langer 2010] Langer, S.; Kaminski, M.T.; Lenzen, S.; Baltrusch, S. Endogenous activation of glucokinase by 6-phosphofructo-2-kinase/fructose-2,6-bisphosphatase is glucose dependent (2010), Mol. Endocrinol., 24, 1988-1997.
[Baltrusch 2012] Baltrusch, S.; Schmitt, H.; Brix, A.; Langer, S.; Lenzen, S. Additive activation of glucokinase by the bifunctional enzyme 6-phosphofructo-2-kinase/fructose-2,6-bisphosphatase and the chemical activator LY2121260 (2012), Biochem. Pharmacol., 83, 1300-1306.
[Ros 2012] Ros, S.; Santos, C.R.; Moco, S.; Baenke, F.; Kelly, G.; Howell, M.; Zamboni, N.; Schulze, A. Functional metabolic screen identifies 6-phosphofructo-2-kinase/fructose-2,6-biphosphatase 4 as an important regulator of prostate cancer cell survival (2012), Cancer Discov., 2, 328-343.
[Langer 2012] Langer, S.; Okar, D.A.; Schultz, J.; Lenzen, S.; Baltrusch, S. Dimer interface rearrangement of the 6-phosphofructo-2-kinase/fructose 2,6-bisphosphatase rat liver isoenzyme by cAMP-dependent Ser-32 phosphorylation (2012), FEBS Lett., 586, 1419-1425.
[Li 2012] Li, H.; Guo, X.; Xu, H.; Woo, S.; Halim, V.; Morgan, C.; Wu, C. A role for inducible 6-phosphofructo-2-kinase in the control of neuronal glycolysis (2012), J. Nutr. Biochem., 24, :1153-1158.
[Brooke 2014] Brooke, D.G.; van Dam, E.M.; Watts, C.K.; Khoury, A.; Dziadek, M.A.; Brooks, H.; Graham, L.J.; Flanagan, J.U.; Denny, W.A. Targeting the Warburg Effect in cancer; relationships for 2-arylpyridazinones as inhibitors of the key glycolytic enzyme 6-phosphofructo-2-kinase/2,6-bisphosphatase 3 (PFKFB3) (2014), Bioorg. Med. Chem., 22, 1029-1039.
[Pegoraro 2013] Pegoraro, C.; Maczkowiak, F.; Monsoro-Burq, A.H. Pfkfb (6-phosphofructo-2-kinase/fructose-2,6-bisphosphatase) isoforms display a tissue-specific and dynamic expression during Xenopus laevis development (2013), Gene Expr. Patterns, 13, 203-211.
[Novellasdemunt 2013] Novellasdemunt, L.; Tato, I.; Navarro-Sabate, A.; Ruiz-Meana, M.; Mendez-Lucas, A.; Perales, J.C.; Garcia-Dorado, D.; Ventura, F.; Bartrons, R.; Rosa, J.L. Akt-dependent activation of the heart 6-phosphofructo-2-kinase/fructose-2,6-bisphosphatase (PFKFB2) isoenzyme by amino acids (2013), J. Biol. Chem., 288, 10640-10651.
[Cullen 2014] Cullen, K.S.; Al-Oanzi, Z.H.; OHarte, F.P.; Agius, L.; Arden, C. Glucagon induces translocation of glucokinase from the cytoplasm to the nucleus of hepatocytes by transfer between 6-phosphofructo 2-kinase/fructose 2,6-bisphosphatase-2 and the glucokinase regulatory protein (2014), Biochim. Biophys. Acta, 1843, 1123-1134.
[Ros 2013] Ros, S.; Schulze, A. Balancing glycolytic flux: the role of 6-phosphofructo-2-kinase/fructose 2,6-bisphosphatases in cancer metabolism (2013), Cancer Metab., 1, 8.
[Klarer 2014] Klarer, A.C.; ONeal, J.; Imbert-Fernandez, Y.; Clem, A.; Ellis, S.R.; Clark, J.; Clem, B.; Chesney, J.; Telang, S. Inhibition of 6-phosphofructo-2-kinase (PFKFB3) induces autophagy as a survival mechanism (2014), Cancer Metab., 2, 2.
[Yalcin 2014] Yalcin, A.; Clem, B.F.; Imbert-Fernandez, Y.; Ozcan, S.C.; Peker, S.; ONeal, J.; Klarer, A.C.; Clem, A.L.; Telang, S.; Chesney, J. 6-Phosphofructo-2-kinase (PFKFB3) promotes cell cycle progression and suppresses apoptosis via Cdk1-mediated phosphorylation of p27 (2014), Cell Death Dis., 5, e1337.
[Li 2013] Li, H.; Guo, X.; Xu, H.; Woo, S.; Halim, V.; Morgan, C.; Wu, C. A role for inducible 6-phosphofructo-2-kinase in the control of neuronal glycolysis (2013), J. Nutr. Biochem., 24, 1153-1158.
[Clem 2013] Clem, B.F.; ONeal, J.; Tapolsky, G.; Clem, A.L.; Imbert-Fernandez, Y.; Kerr, D.A.; Klarer, A.C.; Redman, R.; Miller, D.M.; Trent, J.O.; Telang, S.; Chesney, J. Targeting 6-phosphofructo-2-kinase (PFKFB3) as a therapeutic strategy against cancer (2013), Mol. Cancer Ther., 12, 1461-1470.
[Mehrotra 2013] Mehrotra, A.; Trigun, S.K. Moderate grade hyperammonemia activates lactate dehydrogenase-4 and 6-phosphofructo-2-kinase to support increased lactate turnover in the brain slices (2013), Mol. Cell. Biochem., 381, 157-161.
[Wang 2013] Wang, J.; Xu, J.; Wang, Q.; Brainard, R.E.; Watson, L.J.; Jones, S.P.; Epstein, P.N. Reduced cardiac fructose 2,6 bisphosphate increases hypertrophy and decreases glycolysis following aortic constriction (2013), PLoS ONE, 8, e53951.
[Minchenko 2013] Minchenko, D.; Lypova, N.; Harmash, Y.; Kulinich, A.; Marunych, R.; Karbovskyi, L.; Minchenko, O. Expression of genes encoded 6-phosphofructo-2-kinase/fructose-2,6-bisphosphatase and 6-phosphofructo-1-kinase in U87 glioma cells with ERN1 loss of function: hypoxic regulation (2013), Res. J. Pharm. Biol. Chem. Sci., 4, 28-42.
[Lea 2016] Lea, M.A.; Guzman, Y.; Desbordes, C. Inhibition of growth by combined treatment with inhibitors of lactate dehydrogenase and either phenformin or inhibitors of 6-phosphofructo-2-kinase/fructose-2,6-bisphosphatase 3 (2016), Anticancer Res., 36, 1479-1488 .
[Yalcin 2017] Yalcin, A.; Solakoglu, T.H.; Ozcan, S.C.; Guzel, S.; Peker, S.; Celikler, S.; Balaban, B.D.; Sevinc, E.; Gurpinar, Y.; Chesney, J.A. 6-phosphofructo-2-kinase/fructose 2,6-bisphosphatase-3 is required for transforming growth factor beta1-enhanced invasion of Panc1 cells invitro (2017), Biochem. Biophys. Res. Commun., 484, 687-693 .
[Du 2015] Du, J.Y.; Wang, L.F.; Wang, Q.; Yu, L.D. miR-26b inhibits proliferation, migration, invasion and apoptosis induction via the downregulation of 6-phosphofructo-2-kinase/fructose-2,6-bisphosphatase-3 driven glycolysis in osteosarcoma cells (2015), Oncol. Rep., 33, 1890-1898 .
[Yan 2017] Yan, S.; Wei, X.; Xu, S.; Sun, H.; Wang, W.; Liu, L.; Jiang, X.; Zhang, Y.; Che, Y. 6-Phosphofructo-2-kinase/fructose-2,6-bisphosphatase isoform 3 spatially mediates autophagy through the AMPK signaling pathway (2017), Oncotarget, 8, 80909-80922 .
[Crochet 2017] Crochet, R.; Kim, J.; Lee, H.; Yim, Y.; Kim, S.; Neau, D.; Lee, Y. Crystal structure of heart 6-phosphofructo-2-kinase/fructose-2,6-bisphosphatase (PFKFB2) and the inhibitory influence of citrate on substrate binding (2017), Proteins, 85, 117-124 .
[Langer 2019] Langer, S.; Hofmeister-Brix, A.; Waterstradt, R.; Baltrusch, S. 6-Phosphofructo-2-kinase/fructose-2,6-bisphosphatase and small chemical activators affect enzyme activity of activating glucokinase mutants by distinct mechanisms (2019), Biochem. Pharmacol., 168, 149-161 .
[Yang 2019] Yang, H.; Shu, Z.; Jiang, Y.; Mao, W.; Pang, L.; Redwood, A.; Jeter-Jones, S.L.; Jennings, N.B.; Ornelas, A.; Zhou, J.; Rodriguez-Aguayo, C.; Bartholomeusz, G.; Iles, L.R.; Zacharias, N.M.; Millward, S.W.; Lopez-Berestein, G.; Le, X.F.; Ahmed, A.A.; Piwnica-Worms, H.; Sood, A.K.; Bast, R.C.; Lu, Z. 6-Phosphofructo-2-kinase/fructose-2,6-biphosphatase-2 regulates TP53-dependent paclitaxel sensitivity in ovarian and breast cancers (2019), Clin. Cancer Res., 25, 5702-5716 .
[Emini Veseli 2020] Emini Veseli, B.; Perrotta, P.; Van Wielendaele, P.; Lambeir, A.M.; Abdali, A.; Bellosta, S.; Monaco, G.; Bultynck, G.; Martinet, W.; De Meyer, G.R.Y. Small molecule 3PO inhibits glycolysis but does not bind to 6-phosphofructo-2-kinase/fructose-2,6-bisphosphatase-3 (PFKFB3) (2020), FEBS Lett., 594, 3067-3075 .
[Sellem 2019] Sellem, C.H.; Humbert, A.; Sainsard-Chanet, A. Mutations in the phosphatase domain of the 6-phosphofructo-2-kinase/fructose 2,6-bisphosphatase result in the transcriptional activation of the alternative oxidase and gluconeogenic pathways in Podospora anserina (2019), Fungal Genet. Biol., 130, 1-10 .
[Lypova 2019] Lypova, N.; Telang, S.; Chesney, J.; Imbert-Fernandez, Y. Increased 6-phosphofructo-2-kinase/fructose-2,6-bisphosphatase-3 activity in response to EGFR signaling contributes to non-small cell lung cancer cell survival (2019), J. Biol. Chem., 294, 10530-10543 .
[Bao 2020] Bao, J.; Wu, Y.; Wang, L.; Zhu, Y. The role of 6-phosphofructo-2-kinase/fructose-2,6-bisphosphatase-3 in esophageal squamous cell carcinoma (2020), Medicine (Baltimore), 99, e19626 .
[Yi 2019] Yi, M.; Ban, Y.; Tan, Y.; Xiong, W.; Li, G.; Xiang, B. 6-Phosphofructo-2-kinase/fructose-2,6-biphosphatase 3 and 4 A pair of valves for fine-tuning of glucose metabolism in human cancer (2019), Mol. Metab., 20, 1-13 .